Pathway figure: Pathway of calcium signaling predicted by IPA
Paper: MicroRNA profiling associated with muscle growth in modern broilers compared to an unselected chicken breed. Bhuwan Khatri, et al. BMC Genomics. 2018;19:683. PMC6142689, Fig. 3
Automatic matches of the figure's words to Homo sapiens gene names (unchecked): CP, TPM3, NFATC1, HDAC11

Caption: Pathway of calcium signaling predicted by IPA. Color symbols were indicated in the legend of Fig.
